Organism: Oceanobacillus iheyensis (strain DSM 14371 / CIP 107618 / JCM 11309 / KCTC 3954 / HTE831)

Sub-pathway: AMP from ADP
Step 1 of 1: Adenylate kinase, gene adk (OB0140), UniProt Q8ETW3, EC 2.7.4.3
  AMP + ATP = 2 ADP [RHEA:12973]
  Location: Cytoplasm
  Function: Catalyzes the reversible transfer of the terminal phosphate group between ATP and AMP. Plays an important role in cellular energy homeostasis and in adenine nucleotide metabolism.
  Evidence for the pathway: by sequence model

Sub-pathway: AMP from adenine
Step 1 of 1: Adenine phosphoribosyltransferase, gene apt (OB2025), UniProt Q8EPR5, EC 2.4.2.7
  AMP + diphosphate = 5-phospho-alpha-D-ribose 1-diphosphate + adenine [RHEA:16609]
  Location: Cytoplasm
  Evidence for the pathway: by sequence model

Pathway: AMP biosynthesis via salvage pathway (purine metabolism) in Oceanobacillus iheyensis (strain DSM 14371 / CIP 107618 / JCM 11309 / KCTC 3954 / HTE831).
